Ortholog: U6 snRNA phosphodiesterase
KEGG ortholog K23093
Symbol: USB1
EC: 3.1.4.-

Diseases
* Poikiloderma with neutropenia (H00793)

Functional classification
* KEGG Orthology (KO) > Brite Hierarchies > Protein families: genetic information processing > Spliceosome
* Spliceosome > Other splicing related proteins > Proteins involved in snRNP biogenesis > Other proteins involved in snRNP biogenesis

Genes in model organisms
* Homo sapiens (human): USB1
* Mus musculus (house mouse): Usb1
* Drosophila melanogaster (fruit fly): CG16790
* Arabidopsis thaliana (thale cress): AT5G51170
* Rattus norvegicus (rat): Usb1
* Danio rerio (zebrafish): usb1
* Oryza sativa japonica (Japanese rice): 4330165

References
* Mroczek S et al. C16orf57, a gene mutated in poikiloderma with neutropenia, encodes a putative phosphodiesterase responsible for the U6 snRNA 3' end modification. Genes Dev 26:1911-25 (2012) PMID:22899009
